MNXR123215: DNA-3-methyladenine glycosylase I

Reaction: an N3-methyladenine in DNA + H2O = 3-methyladenine + a DNA containing an apurinic/apyrimidinic site
Not balanced or not checked.
EC numbers: 3.2.2.20 (DNA-3-methyladenine glycosylase I)

The same reaction in each source database:
- MetaCyc RXN0-5189: an N3-methyladenine in DNA + H2O => a DNA containing an apurinic/apyrimidinic site + 3-methyladenine
